Sub-networks constructed based on the differentially expressed genes identified in the communities of interest in the protein-protein interaction network using CFinder software
Modular bioinformatics analysis demonstrates that a Toll-like receptor signaling pathway is involved in the regulation of macrophage polarization. Biao Ma, et al. Mol Med Rep. 2018 Nov;18(5):4313-4320. PMC6172368, F5

Sub-networks constructed based on the differentially expressed genes identified in the communities of interest in the protein-protein interaction network using CFinder software. The network is undirected, where a circular node represents a protein and a gray line represents an interaction between nodes. (A) A sub-PPI network was identified in the community 1 of the M1 group and is constructed of 42 protein nodes, 10 of which are colored red to indicate highest degree. (B) The PPI network consists of 11 proteins from community 1 of the M2 group, including seven of the previously identified highest degree proteins and 24 PPIs. (C) The PPI network derives from community 3 of the M2 group. PPI, protein-protein interaction.

Candidate Homo sapiens genes, from OCR of the figure and alias matching: LAP3, TLR7, BATF2, ISG20, PARP14, XAF1, AQP9, GBP2, GBP1, CD14, CD209, CD1C, IFI27, GBP4, IL18, FGL2, CYBB, TNFSF10, IL6, SOCS1, CLEC4A, MYD88, IFIT3, TRIM2, CD274, IRF1
Candidate Mus musculus genes, from OCR of the figure and alias matching: Lap3, Tlr7, Batf2, Isg20, Parp14, Xaf1, Aqp9, Gbp2, Cd14, Rf, Ifi27, Gbp4, Il18, Fgl2, Cybb, Tnfsf10, Il6, Socs1, Myd88, Ifit3, Trim2, Cd274, Irf1
